Type: protein
Organism: Homo sapiens

Targets:
- [this protein] up-regulates MYBPC3 by binding. PMID 21569246
- [this protein] up-regulates PRKAR1A by binding. PMID 21569246
- [this protein] up-regulates PRKAR2A by binding. PMID 21569246

Regulator: PDE4DIP
Identifier: Q5VU43
Protein name: Myomegalin